Integrin alpha3beta1 signaling
KEGG network element N01990, Homo sapiens
Type: Reference

## Definition
(LAM,RELN,THBS) -> ITGA3+ITGB1 -> (Adaptor,FAK,Src)

## Steps
1. (LAM,RELN,THBS) (((LAMC3, LAMB4, LAMA1, LAMA2, LAMA3, LAMA4, LAMA5, LAMB1, LAMB2, LAMB3, LAMC1, LAMC2), RELN, (THBS1, THBS2, THBS3, THBS4, COMP))) activates ITGA3+ITGB1.
2. ITGA3+ITGB1 activates (Adaptor,FAK,Src) ((((FLNA, FLNB), (TLN1, TLN2), (ACTN4, ACTN1), PXN, VCL, (FERMT1, FERMT2, FERMT3), (PARVA, PARVB, PARVG), (LIMS1, LIMS2)), PTK2, SRC)).

## Genes
- LAMC3; laminin subunit gamma 3 (GeneID 10319)
- LAMB4; laminin subunit beta 4 (GeneID 22798)
- LAMA1; laminin subunit alpha 1 (GeneID 284217)
- LAMA2; laminin subunit alpha 2 (GeneID 3908)
- LAMA3; laminin subunit alpha 3 (GeneID 3909)
- LAMA4; laminin subunit alpha 4 (GeneID 3910)
- LAMA5; laminin subunit alpha 5 (GeneID 3911)
- LAMB1; laminin subunit beta 1 (GeneID 3912)
- LAMB2; laminin subunit beta 2 (GeneID 3913)
- LAMB3; laminin subunit beta 3 (GeneID 3914)
- LAMC1; laminin subunit gamma 1 (GeneID 3915)
- LAMC2; laminin subunit gamma 2 (GeneID 3918)
- RELN; reelin (GeneID 5649)
- THBS1; thrombospondin 1 (GeneID 7057)
- THBS2; thrombospondin 2 (GeneID 7058)
- THBS3; thrombospondin 3 (GeneID 7059)
- THBS4; thrombospondin 4 (GeneID 7060)
- COMP; cartilage oligomeric matrix protein (GeneID 1311)
- ITGA3; integrin subunit alpha 3 (GeneID 3675)
- ITGB1; integrin subunit beta 1 (GeneID 3688)
- FLNA; filamin A (GeneID 2316)
- FLNB; filamin B (GeneID 2317)
- TLN1; talin 1 (GeneID 7094)
- TLN2; talin 2 (GeneID 83660)
- ACTN4; actinin alpha 4 (GeneID 81)
- ACTN1; actinin alpha 1 (GeneID 87)
- PXN; paxillin (GeneID 5829)
- VCL; vinculin (GeneID 7414)
- FERMT1; FERM domain containing kindlin 1 (GeneID 55612)
- FERMT2; FERM domain containing kindlin 2 (GeneID 10979)
- FERMT3; FERM domain containing kindlin 3 (GeneID 83706)
- PARVA; parvin alpha (GeneID 55742)
- PARVB; parvin beta (GeneID 29780)
- PARVG; parvin gamma (GeneID 64098)
- LIMS1; LIM zinc finger domain containing 1 (GeneID 3987)
- LIMS2; LIM zinc finger domain containing 2 (GeneID 55679)
- PTK2; protein tyrosine kinase 2 (GeneID 5747)
- SRC; SRC proto-oncogene, non-receptor tyrosine kinase (GeneID 6714)

## Network maps
- Integrin signaling (nt06548)

## Pathways
- Integrin signaling (hsa04518)

## References
- Goodman SL and Picard M. Integrins as therapeutic targets. Trends Pharmacol Sci 33:405-12 (2012) doi:10.1016/j.tips.2012.04.002
- Takada Y et al. The integrins. Genome Biol 8:215 (2007) doi:10.1186/gb-2007-8-5-215
- Pang X et al. Targeting integrin pathways: mechanisms and advances in therapy. Signal Transduct Target Ther 8:1 (2023) doi:10.1038/s41392-022-01259-6
